Category: Pachyonychia Congenita, Type 2 (disorder)
Organism: Homo sapiens
Source: DisGeNet, disease

Members (4):
1. KRT16, KRT17, KRT6A, KRT6B